MNXR161547: Phospholipid: diacylglycerol acyltransferase (18:2(9Z,12Z)/20:5(5Z,8Z,11Z,14Z,17Z)/18:3(6Z,9Z,12Z))

Reaction: 1,2-Diacyl-sn-glycerol(18:2(9Z,12Z)/20:5(5Z,8Z,11Z,14Z,17Z)) + Phosphatidylethanolamine(14:0/18:3(6Z,9Z,12Z)) = Triacylglycerol (18:2(9Z,12Z)/20:5(5Z,8Z,11Z,14Z,17Z)/18:3(6Z,9Z,12Z)) + 1-tetradecanoyl-sn-glycero-3-phosphoethanolamine
Not balanced or not checked.
Compounds:
- 1,2-Diacyl-sn-glycerol(18:2(9Z,12Z)/20:5(5Z,8Z,11Z,14Z,17Z)) (MNXM1091559; biggM:12dgr182n6205n3)
- Phosphatidylethanolamine(14:0/18:3(6Z,9Z,12Z)) (MNXM1093841; biggM:pe140183n6)
- Triacylglycerol (18:2(9Z,12Z)/20:5(5Z,8Z,11Z,14Z,17Z)/18:3(6Z,9Z,12Z)) (MNXM1094224; biggM:tag182n6205n3183n6)
- 1-tetradecanoyl-sn-glycero-3-phosphoethanolamine (MNXM1369092; chebi:84299), C19H40NO7P, charge 0, SMILES CCCCCCCCCCCCCC(=O)OC[C@@H](O)COP(=O)([O-])OCC[NH3+]

The same reaction in each source database:
- BiGG PLDAGAT_LNA_EPA_GLNA_PE_9_c (Phospholipid: diacylglycerol acyltransferase (18:2(9Z,12Z)/20:5(5Z,8Z,11Z,14Z,17Z)/18:3(6Z,9Z,12Z))): 1-Acyl-sn-glycero-3-phosphoethanolamine (n-C14:0) + Triacylglycerol (18:2(9Z,12Z)/20:5(5Z,8Z,11Z,14Z,17Z)/18:3(6Z,9Z,12Z)) = 1,2-Diacyl-sn-glycerol(18:2(9Z,12Z)/20:5(5Z,8Z,11Z,14Z,17Z)) + Phosphatidylethanolamine(14:0/18:3(6Z,9Z,12Z))
